Equation: (11Z)-hexadecenoyl-CoA + AH2 + O2 = (10E,12Z)-hexadecadienoyl-CoA + A + 2 H2O
Left side:
- (11Z)-hexadecenoyl-CoA [(11Z)-hexadec-11-enoyl-CoA(4−)]: CHEBI:86120; formula C37H60N7O17P3S, charge -4; SMILES CCCC/C=C\CCCCCCCCCC(=O)SCCNC(=O)CCNC(=O)[C@H](O)C(C)(C)COP(=O)([O-])OP(=O)([O-])OC[C@H]1O[C@@H](n2cnc3c(N)ncnc32)[C@H](O)[C@@H]1OP(=O)([O-])[O-]
- AH2 [hydrogen donor]: CHEBI:17499; formula H2R, charge 0; SMILES [H]*[H]
- O2 [dioxygen]: CHEBI:15379; formula O2, charge 0; SMILES O=O
Right side:
- (10E,12Z)-hexadecadienoyl-CoA [(10E,12Z)-hexadecadienoyl-CoA(4−)]: CHEBI:86122; formula C37H58N7O17P3S, charge -4; SMILES CCC/C=C\C=C/CCCCCCCCC(=O)SCCNC(=O)CCNC(=O)[C@H](O)C(C)(C)COP(=O)([O-])OP(=O)([O-])OC[C@H]1O[C@@H](n2cnc3c(N)ncnc32)[C@H](O)[C@@H]1OP(=O)([O-])[O-]
- A [hydrogen acceptor]: CHEBI:13193; formula R, charge 0; SMILES *
- 2 x H2O [water]: CHEBI:15377; formula H2O, charge 0; SMILES O
Reaction SMILES (left to right): CCCC/C=C\CCCCCCCCCC(=O)SCCNC(=O)CCNC(=O)[C@H](O)C(C)(C)COP(=O)([O-])OP(=O)([O-])OC[C@H]1O[C@@H](N2C=NC3=C2N=CN=C3N)[C@H](O)[C@@H]1OP(=O)([O-])[O-].[H]*[H].O=O>>CCC/C=C\C=C/CCCCCCCCC(=O)SCCNC(=O)CCNC(=O)[C@H](O)C(C)(C)COP(=O)([O-])OP(=O)([O-])OC[C@H]1O[C@@H](N2C=NC3=C2N=CN=C3N)[C@H](O)[C@@H]1OP(=O)([O-])[O-].*.[H]O[H].[H]O[H]
Status: approved, chemically balanced.

Enzymes curated in Swiss-Prot (1 proteins, 1 organisms):
- Bombyx mori (Silk moth): desat1 (Q75PL7; experimental; PMID:15173596)

Literature: PMID:15173596

Enzyme classification: EC 1.14.19.15, (11Z)-hexadec-11-enoyl-CoA conjugase
Cross-references: MetaCyc RXN-15113; KEGG R11004
Rhea entry RHEA:46444.
